Glycolysis in Azobacteroides pseudotrichonymphae genomovar. CFP2

Class: Carbohydrate degradation

Sub-pathway: D-glyceraldehyde 3-phosphate from glycerone phosphate
Step 1 of 1: Triosephosphate isomerase, gene tpiA (CFPG_654), UniProt B6YRU5, EC 5.3.1.1
  D-glyceraldehyde 3-phosphate = dihydroxyacetone phosphate [RHEA:18585]
  Location: Cytoplasm
  Evidence for the pathway: by sequence model

Sub-pathway: pyruvate from D-glyceraldehyde 3-phosphate
Step 4 of 5: Enolase, gene eno (CFPG_244), UniProt B6YQN5, EC 4.2.1.11
  (2R)-2-phosphoglycerate = phosphoenolpyruvate + H2O [RHEA:10164]
  Cofactors: Mg(2+)
  Location: Cytoplasm. Secreted. Cell surface
  Function: Catalyzes the reversible conversion of 2-phosphoglycerate (2-PG) into phosphoenolpyruvate (PEP). It is essential for the degradation of carbohydrates via glycolysis.
  Evidence for the pathway: by sequence model
